4,4'-bisphenol F
Brachionus koreanus, Comparative Toxicogenomics Database, MeSH C008745

Effects on cell and tissue processes:
- 4,4'-bisphenol F results in increased detoxification, in Tissues (PMID 29604499)
- [4,4'-bisphenol F results in increased glutathione transferase activity] which results in increased glutathione derivative biosynthetic process, in Tissues (PMID 29604499)
- 4,4'-bisphenol F results in increased glutathione transferase activity, in Tissues (PMID 29604499)
- 4,4'-bisphenol F results in decreased multicellular organism reproduction, in Genitalia (PMID 29604499)
- 4,4'-bisphenol F results in increased oxidoreductase activity, acting on paired donors, with incorporation or reduction of molecular oxygen, reduced flavin or flavoprotein as one donor, and incorporation of one atom of oxygen, in Tissues (PMID 29604499)
- 4,4'-bisphenol F results in increased positive regulation of reactive oxygen species biosynthetic process, in Tissues (PMID 29604499)
- 4,4'-bisphenol F affects xenobiotic transport, in Tissues (PMID 29604499)
